Alkaloid synthesis pathway with the measured metabolite contents in three different organs (LL: lower leaf, UL: upper leaf, R: root) from field-grown plants
The impact of genome evolution on the allotetraploid Nicotiana rustica – an intriguing story of enhanced alkaloid production. N. Sierro, et al. BMC Genomics. 2018;19:855. PMC6267829, F3

Alkaloid synthesis pathway with the measured metabolite contents in three different organs (LL: lower leaf, UL: upper leaf, R: root) from field-grown plants. A622, an enzyme proposed to form a coupling-competent nicotinic acid intermediate; AO, L-aspartate oxidase; BBL, berberine bridge enzyme-like protein; MPO, methylputrescine oxidase; NAD, nicotinamide adenine dinucleotide; NND, nicotine N-demethylase; PMT, putrecine N-methyltransferase; QPT, quinolinate phosphoribosyltransferase; QS, quinolinate synthase
